Regulon: Lysine regulon
Organism: Pediococcus pentosaceus ATCC 25745
Source: RegPrecise 3
Regulator type: RNA regulatory element
Size: 3 genes in 2 operons
Method: comparative genomics reconstruction; positions are relative to the first gene's start codon
Biological process: Lysine biosynthesis
Effector: Lysine
Regulator family: RF00168
Regulog: Lysine - Lactobacillaceae

Regulated operons:
Operon lysP
  Element: CATCGAAAGAAGAGG... at -292 (score 102.8)
  lysP (PEPE_1438): Lysine-specific permease
Operon lysC-dapF
  Element: ATTAAAAAAGAGGTT... at -295 (score 109.4)
  lysC (PEPE_0137): Aspartokinase (EC 2.7.2.4)
  dapF (PEPE_0138): Diaminopimelate epimerase (EC 5.1.1.7)
